MNXR146536: Tetrahydrofolate transport via anion exchange

Reaction: PMF [side 1] + (6S)-5,6,7,8-tetrahydrofolate [side 1] + H2O [side 2] = PMF [side 2] + (6S)-5,6,7,8-tetrahydrofolate [side 2] + H2O [side 1]
Mass and charge balanced. Transport between compartments.
Compounds:
- PMF (MNXM01; mnx:PMF), H, charge 1, SMILES [H+]
- (6S)-5,6,7,8-tetrahydrofolate (MNXM1103936; chebi:57453), C19H21N7O6, charge -2, SMILES NC1=NC2=C(N[C@@H](CNC3=CC=C(C(=O)N[C@@H](CCC(=O)[O-])C(=O)[O-])C=C3)CN2)C(=O)N1
- H2O (WATER; mnx:WATER), H2O, charge 0, SMILES [H]O[H]

The same reaction in each source database:
- BiGG THFt2 (Tetrahydrofolate transport via anion exchange): 5,6,7,8-Tetrahydrofolate [cytosol] + Hydroxide ion HO [extracellular] = Hydroxide ion HO [cytosol] + 5,6,7,8-Tetrahydrofolate [extracellular]
